S(8)-succinyldihydrolipoamide (Homo sapiens): relations recorded in Recon X
These relations were computed from reaction records, so a cited paper may support only one of the underlying steps.

S(8)-succinyldihydrolipoamide is produced from 2-oxoglutarate(2-) [PMID 10676873]; 3-carboxy-1-hydroxypropylthiamine diphosphate [PMID 10676873]; dihydrolipoamide [PMID 8076640, 9620315]; lipoamide [PMID 10676873]; succinyl-CoA(5-) [PMID 8076640, 9620315].
S(8)-succinyldihydrolipoamide is used to produce 3-carboxy-1-hydroxypropylthiamine diphosphate [PMID 10676873]; dihydrolipoamide [PMID 8076640, 9620315]; lipoamide [PMID 10676873]; succinyl-CoA(5-) [PMID 8076640, 9620315].
S(8)-succinyldihydrolipoamide reacts with coenzyme A(4-) [PMID 8076640, 9620315]; thiamine(1+) diphosphate(1-) [PMID 10676873].